Caption: Proposed model of cell-wall remodeling by multistep STPK regulation of mycolic acid biogenesis. Phosphorylation of the mycobacterial de novo FA synthase FAS-I would lead to the reduced production of acyl-CoA pools, precursors of different lipids, including TGs, phospholipids (PLs), and MAs. For MA synthesis, proteins of the FAS-II-mediated FA elongation, chain activation (FadD32, AccA3/AccD5), and MA condensation (Pks13) to yield (after reduction by CmrA) TMMs are phosphorylated by PknB, resulting in decreased MA synthesis. Phosphorylation of MpmL3 impairs its TMM export to the outer membrane, leading to cytoplasmic TMM accumulation and a severe decrease in TDMs. TMM, the mycoloyl donor, is transferred by the mycoloyltransferases (Ag85 complex) to the biologically active mycolate-containing compounds (TDMs, glucose monomycolates, glycerol monomycolates), as well as to arabinogalactan to form the mycoloyl arabinogalactan peptidoglycan (mAGP) complex. The negative control of key enzymes in the MA biogenesis pathway, in addition to modulating TMM amounts, results in overall cell-wall remodeling. Red asterisks: PknB-regulated proteins identified and/or confirmed in this study.
Paper: The protein kinase PknB negatively regulates biosynthesis and trafficking of mycolic acids in mycobacteria. Nguyen-Hung Le, et al. J Lipid Res. 2020 Aug;61(8):1180-1191. PMC7397745, F5
Pathway figure: Protein kinase PknB negatively regulates biosynthesis and trafficking of mycolic acids in mycobacteria
